A mathematical model (Viridiplantae)

Compartments: chloroplast (size 1)

Species
- RuBP: initial 2; fixed; CHEBI:16710
- PGA: initial 2.4; CHEBI:17050
- NADPH: initial 0.21; CHEBI:16474
- CO2: initial 245; fixed; CHEBI:16526. 0.7* 350 [µbar] (p. 1172)
- O2: initial 210; fixed; CHEBI:15379. [mbar]
- NADP: initial 0.29; fixed; CHEBI:25523

Reactions
1. PGA production - v_c: RuBP + CO2 + 2 NADPH => 2 PGA
   rate = chloroplast * carboxylation(Vc, Vj)
2. PGA production - v_o: RuBP + O2 + 2 NADPH => 1.5 PGA
   rate = chloroplast * oxygenation(phi, Vc, Vj)
3. PGA consumption: PGA => RuBP
   modifier: NADPH (raises the rate)
   rate = chloroplast * PGA_consumption(PGA, Rp, NADPH, Nt, Vcmax)
4. NADPH production: NADP => NADPH
   rate = chloroplast * NADPH_production(J, NADP, Nt)

Rules and equations
- J = alpha * Q / (10 - 9 * teta) / (65 * 0.5)
- Vj = J / 4 * CO2 / (CO2 + 2 * Gamma)
- Vc = Vcmax * CO2 / ((1 + O2 / Ko) * Kc + CO2)
- NADP = Nt - NADPH
- Vomax = 0.21 * Vcmax
- phi = 0.21 * O2 / Ko / (CO2 / Kc)

Functions
- PGA_consumption(S1, Rp, R, Nt, Vc) = S1 / Rp * R / Nt * Vc
- NADPH_production(j, S1, Nt) = j / 2 * S1 / Nt
- carboxylation(Vc, Vj) = (Vc + Vj - abs(Vc - Vj)) / 2
- oxygenation(phi, Vc, Vj) = phi * (Vc + Vj - abs(Vc - Vj)) / 2

Parameters
Rp = 3.2; Nt = 0.5; alpha = 0.3; Q = 1000; Gamma = 42.8927; teta = 0.9; Vcmax = 2.53232; Kc = 406.066; Ko = 276.9

This is Arnold2011_Medlyn2002_RuBisCO-CalvinCycle (BioModels BIOMD0000000384).

Organism: Viridiplantae
Publication: PMID 22001849
Annotated as: GO:0019253

This model is from the article:
A quantitative comparison of Calvin–Benson cycle models
Anne Arnold, Zoran Nikoloski Trends in Plant Science 2011 Oct 14. 22001849 ,
Abstract:
The Calvin-Benson cycle (CBC) provides the precursors for biomass synthesis necessary for plant growth. The dynamic behavior and yield of the CBC depend on the environmental conditions and regulation of the cellular state. Accurate quantitative models hold the promise of identifying the key determinants of the tightly regulated CBC function and their effects on the responses in future climates. We provide an integrative analysis of the largest compendium of existing models for photosynthetic processes. Based on the proposed ranking, our framework facilitates the discovery of best-performing models with regard to metabolomics data and of candidates for metabolic engineering.
Note: Model of the Calvin cycle with focus on the RuBisCO reaction by Medlyn et al. (2002, DOI:10.1046/j.1365-3040.2002.00891.x ).
The parameter values are widely taken from Farquhar et al. (1980, DOI:10.1007/BF00386231 ). The initial metabolite values are chosen from the data set of Zhu et al. (2007, DOI:10.1104/pp.107.103713) . A detailed description of all modifications is given in the model described by Arnold and Nikoloski (2011, PMID:22001849 .